Relations of Homo sapiens HTRA4 in Comparative Toxicogenomics Database, through Pathway Commons

HTRA4 is affected by 2,4,6-tribromophenol [PMID 31675489]; Gold [PMID 36057382]; L-BMAA [PMID 29098664]; L-serine [PMID 29098664]; N,N-diethyl-m-toluamide [PMID 27091632]; aristolochic acid A [PMID 33212167]; benzo[a]pyrene [PMID 27901495]; beta-naphthoflavone [PMID 32858204]; bis(2-ethylhexyl) phthalate [PMID 31163220]; bisphenol A [PMID 31601247, 31675489]; decabromodiphenyl ether [PMID 31675489]; fipronil [PMID 27091632]; fulvestrant [PMID 31601247]; malathion [PMID 37047231]; ozone [PMID 35430440].